Reactions and enzymes of one metabolic pathway
- enoyl-[acyl-carrier-protein] reductase (NADPH, Si-specific) (EC 1.3.1.10); cyclohexane-1-carbonyl-CoA reductase (NADP+) (EC 1.3.1.120); no enzyme assigned: cyclohexane-1-carbonyl-CoA + NADP+ = cyclohex-1-ene-1-carbonyl-CoA + NADPH + H+
   note: natural substrates
   ids: MetaCyc RXN-20430; SABIO-RK 13358; BRENDA BR52779
-  (EC 4.2.1.M27): shikimate = (3R,4R)-3,4-dihydroxycyclohexa-1,5-diene-1-carboxylate + H2O
   note: natural substrates
   ids: MetaCyc RXN-20416
-  (EC 6.2.1.M35): (3R,4R)-3,4-dihydroxycyclohexa-1,5-diene-1-carboxylate + coenzyme A + ATP = (3R,4R)-3,4-dihydroxycyclohexa-1,5-diene-1-carbonyl-CoA + AMP + diphosphate
   note: natural substrates
   ids: MetaCyc RXN-20417
- cyclohexane-1-carbonyl-CoA reductase (NADP+) (EC 1.3.1.120): (4R,5R)-4,5-dihydroxycyclohex-2-ene-1-carbonyl-CoA + NADP+ = (3R,4R)-3,4-dihydroxycyclohexa-1,5-diene-1-carbonyl-CoA + NADPH + H+
   note: natural substrates
   ids: MetaCyc RXN-20418
-  (EC 4.2.1.M28): (4R,5R)-4,5-dihydroxycyclohex-2-ene-1-carbonyl-CoA = (5R)-5-hydroxycyclohexa-1,3-diene-1-carbonyl-CoA + H2O
   note: natural substrates
   ids: MetaCyc RXN-20419
-  (EC 1.3.1.M23): (5S)-5-hydroxycyclohex-1-ene-1-carbonyl-CoA + oxidized electron carrier = (5R)-5-hydroxycyclohexa-1,3-diene-1-carbonyl-CoA + reduced two electron carrier
   note: natural substrates, generic
   ids: MetaCyc RXN-20420
- cyclohexane-1-carbonyl-CoA reductase (NADP+) (EC 1.3.1.120): (3S)-3-hydroxycyclohexane-1-carbonyl-CoA + NADP+ = (5S)-5-hydroxycyclohex-1-ene-1-carbonyl-CoA + NADPH + H+
   note: natural substrates
   ids: MetaCyc RXN-20421
- no enzyme assigned: (3S)-3-hydroxycyclohexane-1-carbonyl-CoA = cyclohex-2-ene-1-carbonyl-CoA + H2O
   note: natural substrates
   ids: MetaCyc RXN-20422
-  (EC 5.3.3.M5): cyclohex-2-ene-1-carbonyl-CoA = cyclohex-1-ene-1-carbonyl-CoA
   note: natural substrates
   ids: MetaCyc RXN-20423
Gene names in square brackets are Swiss-Prot proteins with that EC number.

Pathway: cyclohexane-1-carboxyl-CoA biosynthesis (MetaCyc pathway; reactions matched in BKMS-react)